Pathogenesis of holoprosencephaly
Pathogenesis of holoprosencephaly. Xin Geng, et al. J Clin Invest. 2009 Jun 1;119(6):1403-1413. PMC2689134, F4

(A) Nodal signaling pathway. (B) Bmp signaling pathway. (C) Shh signaling pathway. ActR2A, activin A receptor, type 2A; BmpR2, Bmp receptor 2; Disp, dispatched; Ptch, patched; Smo, smoothened; Tld, tolloid.

Text mining of the figure suggests these Homo sapiens genes: NODAL, NOG, SHH, SMO, ACTR1B, BMPR2, SMAD2, SMAD3, SMAD5, SMAD1, SMAD4, FOXH1, GAS1
